EC 1.14.99.69: tRNA 2-(methylsulfanyl)-N6-isopentenyladenosine37 hydroxylase (BRENDA)
Synonyms: miaE, PP2188, tRNA 2-(methylsulfanyl)-N6-dimethylallyladenosine37 hydroxylase, tRNA 2-methylthio-N6-isopentenyl adenosine(37) hydroxylase

Protein:
- miaE (Q08015); Salmonella enterica subsp. enterica serovar Typhimurium [Corder 2013, Subedi 2015, Persson 1993, Persson 1998, Kaminska 2008]
- miaE (Q88KV1); Pseudomonas putida, Pseudomonas putida DSM6125 [Carpentier 2020]

Substrates and products:
- enzyme additionally shows catalase activity. Formation of 1.1 mol of O2 is observed upon addition of 2 mol H2O2; Salmonella enterica subsp. enterica serovar Typhimurium [Corder 2013]
- hydroxylation of the terminal isopentenyl-C4-position is observed with more than 97% E-stereoselectivity. No other nonspecific hydroxylation products are observed in enzymatic assays. The initial rate of MiaE hydroxylation is highly influenced by the substituent at the C2-position of the nucleoside base. MiaE exhibits more than 3fold enhancement for the hydroxylation of the free ms2i6A nucleoside relative to i6A; Salmonella enterica subsp. enterica serovar Typhimurium [Corder 2013]
- steady-state product formation retains more than 98%stoichiometric E stereoselectivity; Salmonella enterica subsp. enterica serovar Typhimurium [Subedi 2015]
- 2-chloro-N6-isopentenyladenosine + reduced acceptor + O2 -> 2-chloro-N6-((E)-4-hydroxyisopentenyl)-adenosine + acceptor + H2O; Salmonella enterica subsp. enterica serovar Typhimurium [Corder 2013]
- i6A + reduced acceptor + O2 -> io6A + acceptor + H2O (i.e. free nucleoside); Salmonella enterica subsp. enterica serovar Typhimurium [Subedi 2015]
- i6A-ACSLTrp + reduced acceptor + O2 -> io6A-ACSL-Trp + acceptor + H2O (i.e. isopentenylated anticodon stem loop (ACSL) region of tRNATrp); Salmonella enterica subsp. enterica serovar Typhimurium [Subedi 2015]
- ms2i6A + reduced acceptor + O2 -> ms2io6A + acceptor + H2O (ms2i6A i.e. N6-(3-methylbut-2-en-1-yl)-2-(methylsulfanyl)adenosine37 in tRNA); Salmonella enterica subsp. enterica serovar Typhimurium [Persson 1998]
- N6-(3-methylbut-2-en-1-yl)-2-(methylsulfanyl)adenosine37 in tRNA + reduced acceptor + O2 -> N6-[(2E)-4-hydroxy-3-methylbut-2-en-1-yl]-2-(methylsulfanyl)adenosine37 in tRNA + acceptor + H2O; Salmonella enterica subsp. enterica serovar Typhimurium, Pseudomonas putida, Pseudomonas putida DSM6125 [Subedi 2015, Persson 1993, Carpentier 2020]
- N6-isopentenyladenosine + reduced acceptor + O2 -> N6-((E)-4-hydroxyisopentenyl)-adenosine + acceptor + H2O; Salmonella enterica subsp. enterica serovar Typhimurium [Corder 2013]

Metals and ions:
- Iron (2.1 iron atoms per MiaE protein); Salmonella enterica subsp. enterica serovar Typhimurium [Corder 2013]
- Iron (nonheme diiron enzyme); Salmonella enterica subsp. enterica serovar Typhimurium [Subedi 2015]
- Iron (the diiron active site is buried within the center of the four-alpha-helix bundle. The calculated Fe-Fe distances of 3.19 and 3.24 A are consistent with a diferric state); Pseudomonas putida [Carpentier 2020]

KM:
- 0.0091 mM for i6A-ACSLTrp (pH 7.5, 22°C); Salmonella enterica subsp. enterica serovar Typhimurium [Subedi 2015]

kcat:
- 0.1 s-1 for i6A-ACSLTrp (pH 7.5, 22°C); Salmonella enterica subsp. enterica serovar Typhimurium [Subedi 2015]

Function:
- physiological function (binding of tRNA to MiaE induces a protein conformational change that influences the electronic structure of the diiron site analogous to what has been observed for various bacterial multicomponent diiron monooxygenases); Salmonella enterica subsp. enterica serovar Typhimurium [Subedi 2015]
- physiological function (gene disruption mutants show normal growth characteristics after being shifted from anaerobic to aerobic conditions. Mutants cannot utilize the citric acid cycle intermediates malate, fumarate, and succinate as carbon sources); Salmonella enterica subsp. enterica serovar Typhimurium [Persson 1993]
- physiological function (in mutants of MiaE ms2i6A hydroxylation is blocked. Mutant strains are unable to grow aerobically on the dicarboxylic acids of the citric acid cycle, but have normal uptake of dicarboxylic acids and functional enzymes of the citric acid cycle and the aerobic respiratory chain. The ability of S. typhimurium to grow on succinate, fumarate, and malate is dependent on the state of modification in position 37 of those tRNAs normally having ms2io6A37 and is not due to a second cellular function of tRNA (ms2io6A37)hydroxylase, the miaE gene product); Salmonella enterica subsp. enterica serovar Typhimurium [Persson 1998]

Subunits:
- dimer (2 * 24000, SDS-PAGE); Pseudomonas putida [Carpentier 2020]
- monomer (1 * 25000, SDS-PAGE); Salmonella enterica subsp. enterica serovar Typhimurium [Corder 2013]

Molecular weight:
- 29000 Da (gel filtration and analytical ultracentrifugation); Salmonella enterica subsp. enterica serovar Typhimurium [Corder 2013]
- 50000 Da (gel filtration); Pseudomonas putida [Carpentier 2020]

Crystal structure:
- molecular modeling of structure. MiaE shares the three-dimensional fold with the ferritin-like four-helix bundle proteins and has a similar active site and mechanism of action to diiron carboxylate enzymes; Salmonella enterica subsp. enterica serovar Typhimurium [Kaminska 2008]
- structure by molecular replacement. MiaE consists of a catalytic diiron(III) domain with a four alpha-helix bundle fold. In the asymmetric unit, two MiaE monomers intertwine to form a homodimer. A narrow and very deep channel runs through the four-alpha-helix bundle from the surface of the protein to the diiron cluster; Pseudomonas putida [Carpentier 2020]

Cloning:
- expression in Escherichia coli; Salmonella enterica subsp. enterica serovar Typhimurium, Pseudomonas putida [Persson 1993, Carpentier 2020]
- expression in Escherichia coli, as N-terminal fusion with maltose-binding protein; Salmonella enterica subsp. enterica serovar Typhimurium [Corder 2013]

Names used:
- miaE; Salmonella enterica subsp. enterica serovar Typhimurium, Pseudomonas putida [Persson 1993, Carpentier 2020]
- PP2188; Pseudomonas putida [Carpentier 2020]

References:
[Corder 2013] Corder, A.; Subedi, B.; Zhang, S.; Dark, A.; Foss Jr., F.; Pierce, B. Peroxide-shunt substrate-specificity for the Salmonella typhimurium O 2-dependent tRNA modifying monooxygenase (MiaE) (2013), Biochemistry, 52, 6182-6196 .
[Subedi 2015] Subedi, B.; Corder, A.; Zhang, S.; Foss, F.; Pierce, B. Steady-state kinetics and spectroscopic characterization of enzyme-tRNA interactions for the non-heme diiron tRNA-monooxygenase, MiaE (2015), Biochemistry, 54, 363-376 .
[Persson 1993] Persson, B.; Bjork, G. Isolation of the gene (miaE) encoding the hydroxylase involved in the synthesis of 2-methylthio-cis-ribozeatin in tRNA of Salmonella typhimurium and characterization of mutants (1993), J. Bacteriol., 175, 7776-7785 .
[Persson 1998] Persson, B.; Olafsson, O.; Lundgren, H.; Hederstedt, L.; Bjoerk, G. The ms2io6A37 modification of tRNA in Salmonella typhimurium regulates growth on citric acid cycle intermediates (1998), J. Bacteriol., 180, 3144-3151 .
[Carpentier 2020] Carpentier, P.; Lepretre, C.; Basset, C.; Douki, T.; Torelli, S.; Duarte, V.; Hamdane, D.; Fontecave, M.; Atta, M. Structural, biochemical and functional analyses of tRNA-monooxygenase enzyme MiaE from Pseudomonas putida provide insights into tRNA/MiaE interaction (2020), Nucleic Acids Res., 48, 9918-9930 .
[Kaminska 2008] Kaminska, K.; Baraniak, U.; Boniecki, M.; Nowaczyk, K.; Czerwoniec, A.; Bujnicki, J. Structural bioinformatics analysis of enzymes involved in the biosynthesis pathway of the hypermodified nucleoside ms2io6A37 in tRNA (2008), Proteins, 70, 1-18 .